Igfbp7 (MGI:MGI:1352480)
Organism: Mus musculus
Type: Gene Ontology causal activity model

Annotated activities:
- Igfbp7 acts causally upstream of or within inner ear development [PMID 21795542]